SULF2 (Homo sapiens): relations recorded in HumanCyc
Pathway Commons derived these pairs by rule from the database's reactions. Any PMIDs belong to those reactions, and may not test the pair.

SULF2 catalyses a step that precedes the step catalysed by PAPSS1 [PMID 9668121]; PAPSS2 [PMID 9668121].
SULF2 controls production of sulfate.